Other reactions (part 31 of 36)

ModelSEED model template for human. Each reaction is followed by the functional roles that bring it into a model.

2-Oxoglutarate + L-Cysteate <=> 3-Sulfopyruvate + DL-Glutamate (rxn31662; gapfilling)
2-Oxoglutarate + 3-Sulfinoalanine <=> 3-Sulfinopyruvate + DL-Glutamate (rxn31663; gapfilling)
CO2 + o-Aminophenol => ADP + 3-Hydroxyanthranilate (rxn31664; gapfilling)
H2O + O2 + Indoleacetaldehyde => ADP + H2O2 + Indoleacetate (rxn31665; gapfilling)
ATP + CoA + 4-Hydroxyphenylacetate => ADP + PPi + AMP + 4-Hydroxyphenylacetyl-CoA (rxn31666; gapfilling)
Cyanohydrin <=> HCN + C00709 (rxn31668; gapfilling)
NADPH + O2 + 2 ADP + R-CN <=> H2O + NADP + Cyanohydrin (rxn31669; gapfilling)
HCN + Cysteine <=> ADP + H2S + L-3-Cyanoalanine (rxn31670; gapfilling)
H2O + Phosphatidylinositol => ADP + Inositol 1-phosphate + 1,2-Diacyl-sn-glycerol (rxn31671; gapfilling)
UDP-galactose + Glucocerebroside => ADP + UDP + LacCer (rxn31672; gapfilling)
NAD + 2-methyl-3-hydroxy-butyryl-CoA => NADH + ADP + 2-Methylacetoacetyl-CoA (rxn31677; gapfilling)
NADPH + trans,trans-2,3,4,5-Tetradehydroacyl-CoA => NADP + 3 ADP + trans-2-Enoyl-CoA (rxn31680; gapfilling)
ATP + H2CO3 + Holo-[carboxylase] => 3 ADP + Phosphate + Carboxybiotin-carboxyl-carrier protein (rxn31681; gapfilling)
2 H2O + NAD + 3-Hydroxy-L-1-pyrroline-5-carboxylate => NADH + ADP + L-erythro-4-Hydroxyglutamate (rxn31682; gapfilling)
2 H2O + NADP + 3-Hydroxy-L-1-pyrroline-5-carboxylate => NADPH + ADP + L-erythro-4-Hydroxyglutamate (rxn31683; gapfilling)
Propionyl-CoA + C05461 => CoA + 3alpha,7alpha-Dihydroxy-5beta-24-oxocholestanoyl-CoA (rxn31685; gapfilling)
Cyanohydrin + C00293 => H2O + Cyanoglycoside (rxn31688; gapfilling)
NADPH + O2 + 2-Octaprenyl-6-methoxyphenol => H2O + NADP + ADP + 2-Octaprenyl-6-methoxy-1,4-benzoquinone (rxn31692; gapfilling)
alpha-Maltose <=> Amylose + C00293 (rxn31696; gapfilling)
H2O + NADP + Nitrite + Chinone <=> NADPH + O2 + ADP + PNP (rxn31699; gapfilling)
H2O + NADP + FADH2 + Styrene oxide => NADPH + O2 + 3 ADP + FAD + Styrene (rxn31705; gapfilling)
Phenol + C06235 => Phenylphosphate + RH (rxn31707; gapfilling)
NADP + Lathosterol => NADPH + ADP + 5alpha-Cholesta-7,24-dien-3beta-ol (rxn31710; gapfilling)
UDP + G00002 => UDP-N-acetylglucosamine + N-Acetyl-D-glucosaminyldiphosphodolichol (rxn31711; gapfilling)
GDP-mannose + G00002 <=> GDP + (GlcNAc)2(Man)1(PP-Dol)1 (rxn31712; gapfilling)
GDP-L-fucose + (GlcNAc)4(Man)3(Asn)1 <=> GDP + (GlcNAc)4(LFuc)1(Man)3(Asn)1 (rxn31713; gapfilling)
H2O + trans-4-Carboxymethylenebut-2-en-4-olide => ADP + Maleylacetate (rxn31716; gapfilling)
H2O + NADP + Hydroxyquinol => NADPH + O2 + ADP + Quinol (rxn31717; gapfilling)
NAD + (3S)-3-Hydroxyadipyl-CoA => NADH + ADP + 3-Oxoadipyl-CoA (rxn31720; gapfilling)
CO2 + Acetaldehyde => ADP + 3-Oxopropanoate (rxn31722; gapfilling)
Echinenone => 3-Hydroxyechinenone (rxn31724; gapfilling)
2 ATP + NH3 + H2CO3 => 3 ADP + Phosphate + Carbamoylphosphate (rxn31726; gapfilling)
NADPH + O2 + L-Tryptophan => H2O + NADP + ADP + CO2 + 3-Indoleacetaldoxime (rxn31729; gapfilling)
ATP + L-Serine + tRNA(Sec) <=> 2 ADP + PPi + AMP + L-Seryl-tRNA(Sec) (rxn31730; gapfilling)
NADP + Choline => NADPH + ADP + Betaine aldehyde (rxn31731; gapfilling)
Indoleacetate => ADP + indol (rxn31732; gapfilling)
H2O + 4-N-(N-Acetyl-D-glucosaminyl)-protein => ADP + N-Acetyl-beta-D-glucosaminylamine + Peptide L-aspartate (rxn31733; gapfilling)
C00293 => alpha-D-Glucose (rxn31735; gapfilling)
C00255_biomass => Riboflavin (rxn31738; gapfilling)
C00120_biomass => BIOT (rxn31739; gapfilling)
C00399_biomass => Q (rxn31741; gapfilling)
Thiamin => C00378_biomass (rxn31742; gapfilling)
Nicotinamide <=> C00153_biomass (rxn31743; gapfilling)
NAD + 4-hydroxyproline => NADH + 2 H+ + 3-Hydroxy-L-1-pyrroline-5-carboxylate (rxn31762; gapfilling)
Isopentenyldiphosphate + all-trans-Heptaprenyl diphosphate => PPi + Farnesylfarnesylgeraniol (rxn31768; gapfilling)
FAD + OPC6-CoA <=> FADH2 + OPC6-trans-2-enoyl-CoA (rxn31879; gapfilling)
H2O + L-PHOSPHATIDATE <=> Phosphate + 1,2-Diacyl-sn-glycerol (rxn32013; gapfilling)
2 S-Adenosyl-L-methionine + Dethiobiotin + S-donor <=> 2 L-Methionine + 2 H+ + BIOT + 2 5'-Deoxyadenosine (rxn32031; gapfilling)
FAD + OPC8-CoA <=> FADH2 + OPC8-trans-2-enoyl-CoA (rxn32032; gapfilling)
3 H2O + 3 ATP => 3 ADP + 3 Phosphate + 3 H+ + 8 hn (rxn32035; gapfilling)
NADP + 4-hydroxyproline => NADPH + 2 H+ + 3-Hydroxy-L-1-pyrroline-5-carboxylate (rxn32054; gapfilling)
L-Galactono-1,4-lactone + 2 Cytochromes-C-Oxidized <=> L-Ascorbate + 2 H+ + 2 Cytochrome c2+ (rxn32129; gapfilling)
FAD + OPC4-CoA <=> FADH2 + OPC4-trans-2-enoyl-CoA (rxn32146; gapfilling)
H+ + 4-Methyl-5--2-phosphoethyl-thiazole + 4-amino-5-hydroxymethyl-2-methylpyrimidine-pyrophosphate => PPi + Thiamine phosphate (rxn32181; gapfilling)
D-Glucose + Amylose <=> Maltose (rxn32254; gapfilling)
H2O + NAD + L-Lactaldehyde <=> NADH + 2 H+ + Lactate (rxn32268; gapfilling)
O2 + L-Ascorbate + 2 H+ => 2 H2O + Ascorbate radical (rxn32278; gapfilling)
O2 + 2-Oxoglutarate + L-Proline => CO2 + Succinate + 4-hydroxyproline (rxn32280; gapfilling)
ADP + 4-amino-5-hydroxymethyl-2-methylpyrimidine-pyrophosphate => ATP + hydroxymethylpyrimidine phosphate (rxn32320; gapfilling)
1-18:3-2-18:2-monogalactosyldiacylglycerol => H2O + 1,2-(9Z,12Z,15Z-octadecatrienoyl)-3-O-beta-D-galactosyl-sn-glycerol (rxn32331; gapfilling)
NADPH + O2 + L-Tryptophan => H2O + NADP + CO2 + H+ + 3-Indoleacetaldoxime (rxn32337; gapfilling)
PPi + D-fructose-6-phosphate <=> Phosphate + H+ + beta-D-Fructose 1,6-bisphosphate (rxn32338; gapfilling)
Adenosine 3-5-bisphosphate + indol-3-ylacetothiohydroxamate-O-sulfonate => 3-phosphoadenylylsulfate + Indolylmethyl-desulfoglucosinolate (rxn32348; gapfilling)
D-Lactate + 2 Cytochromes-C-Oxidized <=> Pyruvate + 2 H+ + 2 Cytochrome c2+ (rxn32368; gapfilling)
UTP + N-acetyl-glucosamine-1-phosphate => PPi + UDP-N-acetylglucosamine (rxn32390; gapfilling)
H2O + Ferulate <=> 2 H+ + 2'-Hydroxyferulic acid (rxn32391; gapfilling)
ATP + CoA + Oleate => PPi + AMP + Oleoyl-CoA (rxn32436; gapfilling)
Isopentenyldiphosphate + (E)-geranyl phosphate => PPi + Farnesyldiphosphate (rxn32442; gapfilling)
GDP + CPD-171 => GDP-mannose + Dolichyl phosphate (rxn32448; gapfilling)
trdrd <=> 2 H+ + trdox + 2 e- (rxn32467; gapfilling)
ADP + 1,3-diphosphateglycerate => ATP + 3-Phosphoglycerate (rxn32521; gapfilling)
gamma-Carotene => trans-lycopene (rxn32532; gapfilling)
H2O + NAD + CoA + 3-Oxo-2-methylpropanoate <=> NADH + H+ + Propionyl-CoA + H2CO3 (rxn32555; gapfilling)
phenylacetaldoxime => H2O + Benzyl cyanide (rxn32570; gapfilling)
H2O + Maltose => 2 alpha-D-Glucose (rxn32594; gapfilling)
1-(9Z,12Z-octadecadienoyl)-2-(9Z,12Z,15Z-octadecatrienoyl)-3-O-beta-D-galactosyl-sn-glycerol => H2O + 1,2-(9Z,12Z,15Z-octadecatrienoyl)-3-O-beta-D-galactosyl-sn-glycerol (rxn32597; gapfilling)
NAD + 3-Hydroxybutanoyl-CoA <=> NADH + H+ + Acetoacetyl-CoA (rxn32645; gapfilling)
CDP-N-methylethanolamine + 1,2-Diacyl-sn-glycerol <=> CMP + H+ + Phosphatidyl-N-methylethanolamine (rxn32652; gapfilling)
Dethiobiotin + S-donor <=> 2 H+ + 9-mercaptodesthiobiotin (rxn32660; gapfilling)
H+ + Arsenate + Red-Glutaredoxins <=> H2O + Arsenite + Ox-Glutaredoxins (rxn32694; gapfilling)
NH3 + HCN + 4-Oxobutanoate <=> H2O + H+ + 4-Amino-4-cyanobutanoic acid (rxn32792; gapfilling)
GTP + 2 H+ + Reduced flavodoxin <=> H2O + dGTP + Oxidized flavodoxin (rxn32799; gapfilling)
NAD + Lactate <=> NADH + Pyruvate + H+ (rxn32805; gapfilling)
D-Mannose1-phosphate + GDP-L-galactose <=> GDP-mannose + L-Galactose 1-phosphate (rxn32839; gapfilling)
HCN + Mercaptopyruvate <=> Pyruvate + H+ + Thiocyanate (rxn32855; gapfilling)
L-Serine + Selenohomocysteine <=> H2O + Selenocystathionine (rxn32860; gapfilling)
H2O + CoA + 3alpha,7alpha-Dihydroxy-5beta-cholestanoyl-CoA => 4 H+ + Propionyl-CoA + Chenodeoxycholoyl-CoA (rxn32881; gapfilling)
UTP + 2 H+ + Reduced flavodoxin <=> H2O + dUTP + Oxidized flavodoxin (rxn32887; gapfilling)
H2O + indol-3-ylacetothiohydroxamate-O-sulfonate => D-Glucose + Sulfate + H2S + 3-Indoleacetonitrile (rxn32927; gapfilling)
O2 + 4 H+ + 4 Cytochrome c2+ <=> 2 H2O + 4 Cytochromes-C-Oxidized (rxn32937; gapfilling)
NAD + Propionyl-CoA + Oxidized-Flavoproteins <=> NADH + H+ + Acrylyl-CoA + Reduced electron-transferring flavoprotein (rxn32992; gapfilling)
H2O + IAA-Asp => 2 H+ + 2-oxindole-3-acetyl-asp (rxn33013; gapfilling)
H2O + Selenocystathionine <=> NH3 + Pyruvate + Selenohomocysteine (rxn33072; gapfilling)
2-Oxoglutarate + alpha-aminoadipate => L-Glutamate + 2-Oxoadipate (rxn33144; gapfilling)
H2O + (CH3)2NH + Oxidized-Flavoproteins <=> Formaldehyde + 2 H+ + Methanamine + Reduced electron-transferring flavoprotein (rxn33159; gapfilling)
H2O + (CH3)3N + Oxidized-Flavoproteins <=> Formaldehyde + 2 H+ + (CH3)2NH + Reduced electron-transferring flavoprotein (rxn33163; gapfilling)
NADH + 1,3-diphosphateglycerate => NAD + Phosphate + 2 H+ + Glyceraldehyde3-phosphate (rxn33210; gapfilling)
H2O + Sulfite + 2 Cytochromes-C-Oxidized <=> Sulfate + 2 H+ + 2 Cytochrome c2+ (rxn33261; gapfilling)
1,2-Diacyl-sn-glycerol + CDP-N-dimethylethanolamine <=> CMP + H+ + Phosphatidyl-N-dimethylethanolamine (rxn33282; gapfilling)
H2O + CPD-171 => D-Mannose + Dolichyl phosphate (rxn33289; gapfilling)
H2O + 22alpha-Hydroxy-campest-4-en-3-one <=> 2 H+ + (22R,23R)-22,23-Dihydroxy-campest-4-en-3-one (rxn33293; gapfilling)
O2 + 2 4-hydroxyproline => 2 H2O + 2 H+ + 2 3-Hydroxy-L-1-pyrroline-5-carboxylate (rxn33333; gapfilling)
H2O + Melibiose => beta-D-Glucose + beta D-Galactose (rxn33339; gapfilling)
L-Ascorbate + 2 Cytochromes-C-Oxidized <=> 2 H+ + 2 Cytochrome c2+ + Dehydroascorbate (rxn33348; gapfilling)
H2O + NADP + N-methyl-beta-alanine <=> NADPH + Pyruvate + H+ + Methanamine (rxn33408; gapfilling)
2 NADPH + O2 + 2 H+ => 2 H2O + 2 NADP + 8 hn (rxn33418; gapfilling)
NADPH + 1,3-diphosphateglycerate => NADP + Phosphate + 2 H+ + Glyceraldehyde3-phosphate (rxn33477; gapfilling)
ADP + hydroxymethylpyrimidine phosphate => ATP + Toxopyrimidine (rxn33503; gapfilling)
2,3-dimethyl-6-phytyl-1,4-benzoquinone => gamma-Tocopherol (rxn33538; gapfilling)
7,9,7',9'-Tetra-cis-lycopene => trans-lycopene (rxn33548; gapfilling)
H2O + Feruloyl-CoA <=> 2 H+ + 6'-hydroxyferuloyl-CoA (rxn33551; gapfilling)
H2O + beta-D-Fructose 1,6-bisphosphate <=> Phosphate + D-fructose-6-phosphate (rxn33589; gapfilling)
alpha-D-Glucose 6-phosphate <=> D-fructose-6-phosphate (rxn33602; gapfilling)
Glucose-1-phosphate + GDP-L-galactose <=> GDP-glucose + L-Galactose 1-phosphate (rxn33631; gapfilling)
CTP + 2 H+ + Reduced flavodoxin <=> H2O + dCTP + Oxidized flavodoxin (rxn33635; gapfilling)
ATP + 1,2-Diacyl-sn-glycerol <=> ADP + H+ + L-PHOSPHATIDATE (rxn33651; gapfilling)
H2O + 6-Phosphosucrose => D-Fructose + beta-D-Glucose 6-phosphate (rxn33675; gapfilling)
H2O + O2 + H2S => 2 H+ + Sulfite (rxn33681; gapfilling)
NADPH + O2 + L-Phenylalanine => H2O + NADP + CO2 + H+ + phenylacetaldoxime (rxn33722; gapfilling)
L-Cysteine + O-Phospho-L-homoserine <=> Phosphate + Cystathionine (rxn33742; gapfilling)
ATP + D-fructose-6-phosphate => ADP + H+ + beta-D-Fructose 1,6-bisphosphate (rxn33754; gapfilling)
H2O + 22alpha-Hydroxy-5alpha-campestan-3-one <=> 2 H+ + 3-Dehydro-6-deoxoteasterone (rxn33771; gapfilling)
H2O + Anhydroglycinol => 4 H+ + Coumestrol (rxn33772; gapfilling)
NADH + H+ + alpha-aminoadipate => H2O + NAD + Allysine (rxn33800; gapfilling)
D-glucose-6-phosphate <=> beta-D-Fructose 6-phosphate (rxn33838; gapfilling)
ADP + Fructose-1,6-Phosphate => ATP + beta-D-Fructose 6-phosphate (rxn33839; gapfilling)
H2O + Fructose-1,6-Phosphate => Phosphate + beta-D-Fructose 6-phosphate (rxn33840; gapfilling)
Fructose-1,6-Phosphate => Glycerone-phosphate + Glyceraldehyde3-phosphate (rxn33841; gapfilling)
NADH + H+ + 1,3 Bisphosphoglycerate => NAD + Phosphate + Glyceraldehyde3-phosphate (rxn33842; gapfilling)
ADP + 1,3 Bisphosphoglycerate => ATP + 3-Phosphoglycerate (rxn33845; gapfilling)
2-Phosphoglycerate => 3-Phosphoglycerate (rxn33847; gapfilling)
2-Phosphoglycerate => Phosphoenolpyruvate (rxn33849; gapfilling)
ADP + Oxaloacetate => ATP + Pyruvate + H2CO3 (rxn33850; gapfilling)
ADP + Succinyl-CoA => ATP + CoA + Succinate (rxn33854; gapfilling)
GDP + Succinyl-CoA => CoA + Succinate + GTP (rxn33855; gapfilling)
H2O + Fumarate => L-Malate (rxn33856; gapfilling)
NADP + 6-Phospho-D-gluconate => NADPH + CO2 + L-ribulose-5-phosphate (rxn33859; gapfilling)
L-ribulose-5-phosphate <=> ribose-5-phosphate (rxn33860; gapfilling)
Cytosolic Ribose 5 Phosphate => L-ribulose-5-phosphate (rxn33861; gapfilling)
L-Xylulose 5-phosphate + Cytosolic Ribose 5 Phosphate => Glyceraldehyde3-phosphate + Sedoheptulose7-phosphate (rxn33865; gapfilling)
Cytosolic Sedoheptulose 1,7 Bisphosphate => Glycerone-phosphate + D-Erythrose4-phosphate (rxn33866; gapfilling)
ATP + Phosphate + Pyruvate => ADP + PPi + Phosphoenolpyruvate (rxn33871; gapfilling)
Cytosolic Sedoheptulose 1,7 Bisphosphate => Phosphate + Sedoheptulose7-phosphate (rxn33874; gapfilling)
NADPH + H+ + 1,3 Bisphosphoglycerate => NADP + Phosphate + Glyceraldehyde3-phosphate (rxn33876; gapfilling)
ATP + L-ribulose-5-phosphate => ADP + H+ + D-Ribulose 1,5-bisphosphate (rxn33877; gapfilling)
0.5 O2 + Glycolate => H2O + Glyoxalate (rxn33878; gapfilling)
NADPH + H+ + 2 Cytochrome c3+ => NADP + 2 Cytochrome c2+ (rxn33885; gapfilling)
(nothing) => hn (rxn33887; gapfilling)
50 ATP + 50 Glucose-1-phosphate <=> 50 ADP + 50 PPi + Starch (rxn33894; gapfilling)
50 Glucose-1-phosphate + 50 Uracil Triphosphate <=> 50 PPi + Starch + 50 Uracil Diphosphate (rxn33895; gapfilling)
Glycerol-3-phosphate + 3 18 Carbon Fatty Acid Chain <=> Phosphate + Lipid (rxn33897; gapfilling)
7 ATP + 14 NADPH + 8 Acetyl-CoA + 14 H+ => 6 H2O + 14 NADP + 7 ADP + 7 Phosphate + 8 CoA + Palmitate (rxn33898; gapfilling)
7 ATP + 14 NADPH + 8 Acetyl-CoA + 14 H+ => 6 H2O + 14 NADP + 7 ADP + 7 Phosphate + 8 CoA + d (rxn33899; gapfilling)
NADH + O2 + H+ + Palmitate => 2 H2O + NAD + hexadecenoate (rxn33900; gapfilling)
NADH + O2 + H+ + hexadecenoate => 2 H2O + NAD + Hexadecadienoic Acid (rxn33902; gapfilling)
NADH + O2 + 3 H+ + Hexadecadienoic Acid => 2 H2O + NAD + Hexadecatrienoic Acid (rxn33903; gapfilling)
NADH + O2 + 3 H+ + Hexadecatrienoic Acid => 2 H2O + NAD + Hexadecatetraenoic Acid (rxn33904; gapfilling)
ATP + 2 NADPH + Acetyl-CoA + 3 H+ + H2CO3 => H2O + 2 NADP + ADP + Phosphate + CoA + CO2 (rxn33905; gapfilling)
NADH + O2 + H+ + ocdca => 2 H2O + NAD + octadecenoate (rxn33907; gapfilling)
NADH + O2 + H+ + octadecenoate => 2 H2O + NAD + Octadecadienoic Acid (rxn33908; gapfilling)
NADH + O2 + 3 H+ + Octadecadienoic Acid => 2 H2O + NAD + Octadecatrienoic Acid (rxn33909; gapfilling)
ATP + CoA + Palmitate <=> PPi + AMP + C (rxn33911; gapfilling)
ATP + CoA + hexadecenoate <=> PPi + AMP + C (rxn33913; gapfilling)
ATP + CoA + Hexadecadienoic Acid <=> PPi + AMP + C (rxn33914; gapfilling)
ATP + CoA + Hexadecatrienoic Acid <=> PPi + AMP + C (rxn33915; gapfilling)
ATP + CoA + Hexadecatetraenoic Acid <=> PPi + AMP + C (rxn33916; gapfilling)
ATP + CoA + ocdca <=> PPi + AMP + C (rxn33917; gapfilling)
ATP + CoA + octadecenoate <=> PPi + AMP + C (rxn33918; gapfilling)
ATP + CoA + Octadecadienoic Acid <=> PPi + AMP + C (rxn33919; gapfilling)
ATP + CoA + Octadecatrienoic Acid <=> PPi + AMP + C (rxn33920; gapfilling)
H2O + UDP-galactose + Glycerol-3-phosphate + 2 d <=> Phosphate + 2 CoA + MGDG + Uracil Diphosphate (rxn33922; gapfilling)
H2O + 2 UDP-galactose + Glycerol-3-phosphate + 2 d <=> Phosphate + 2 CoA + 2,3-Di-O-acyl-1-O-(6-O-alpha-D-galactosyl-beta-D-galactosyl)-D- glycerol + 2 Uracil Diphosphate (rxn33923; gapfilling)
2 H2O + CTP + 2 Glycerol-3-phosphate + 2 C <=> 2 Phosphate + 2 CoA + CMP + Phosphatidylglycerol (rxn33925; gapfilling)
2 H2O + CTP + 2 Glycerol-3-phosphate + 2 d <=> 2 Phosphate + 2 CoA + CMP + Phosphatidylglycerol (rxn33926; gapfilling)
H2O + D-glucose-6-phosphate <=> Phosphate + L-Inositol (rxn33927; gapfilling)
H2O + CTP + Glycerol-3-phosphate + L-Inositol + 2 C <=> 2 CoA + PPi + CMP + Phosphatidylinositol (rxn33928; gapfilling)
H2O + 4 S-Adenosyl-L-methionine + Glycerol-3-phosphate + 1.97 C <=> Phosphate + 2 CoA + 3 S-Adenosyl-homocysteine + Diacylglyceryl-N,N,N-trimethylhomoserine (rxn33929; gapfilling)
H2O + CTP + L-Serine + Glycerol-3-phosphate + 2 C <=> 2 CoA + CO2 + PPi + CMP + Phosphatidylethanolamine (rxn33930; gapfilling)
Glucose-1-phosphate + Uracil Triphosphate => PPi + UDP-glucose (rxn33932; gapfilling)
CO2 + Chlroroplastic 2-Acetolactate => 2 Pyruvate (rxn33933; gapfilling)
NADPH + H+ + Chlroroplastic 2-Acetolactate => H2O + NADP + 3-Methyl-2-oxobutanoate (rxn33934; gapfilling)
L-Glutamate + 3-Methyl-2-oxobutanoate <=> 2-Oxoglutarate + Valine (rxn33935; gapfilling)
NAD + L-Glutamate + 2-Isopropylmalate <=> NADH + CO2 + 2-Oxoglutarate + Leucine (rxn33936; gapfilling)
NADPH + H+ + 2-Aceto-2-hydroxybutanoate => H2O + NADP + 3MOP (rxn33937; gapfilling)
3MOP + Valine <=> 3-Methyl-2-oxobutanoate + Isoleucine (rxn33938; gapfilling)
Pyruvate + Valine <=> 3-Methyl-2-oxobutanoate + Alanine (rxn33939; gapfilling)
Pyruvate + L-Glutamate <=> 2-Oxoglutarate + Alanine (rxn33940; gapfilling)
Glyoxalate + Alanine <=> Pyruvate + Glycine (rxn33941; gapfilling)
ADP + Glutamate 5 Phosphate => ATP + L-Glutamate (rxn33944; gapfilling)
NADPH + H+ + Glutamate 5 Phosphate => H2O + NADP + Phosphate + 1-Pyrroline-5-carboxylate (rxn33945; gapfilling)
NADP + Proline => NADPH + 2 H+ + 1-Pyrroline-5-carboxylate (rxn33946; gapfilling)
2-Oxoglutarate + Mitochindrial Aspartate => L-Glutamate + Oxaloacetate (rxn33947; gapfilling)
L-Glutamate + Oxaloacetate <=> 2-Oxoglutarate + Aspartate (rxn33948; gapfilling)
H2O + Asparagine => NH3 + Aspartate (rxn33950; gapfilling)
ATP + Glutamine + Aspartate => PPi + AMP + L-Glutamate + Asparagine (rxn33951; gapfilling)
ATP + NH3 + L-Glutamate => ADP + Phosphate + H+ + Glutamine (rxn33952; gapfilling)
ADP + Aspartyl-4-phosphate => ATP + Aspartate (rxn33955; gapfilling)
NADPH + Aspartyl-4-phosphate => NADP + Phosphate + Asparatate Semialdehyde (rxn33956; gapfilling)
NADPH + H+ + Asparatate Semialdehyde => NADP + L-Homoserine (rxn33957; gapfilling)
H2S + O-Acetyl-L-serine <=> Acetate + Cysteine (rxn33959; gapfilling)
2-Dehydro-2-deoxyphosphoheptanoate => H2O + Phosphoenolpyruvate + D-Erythrose4-phosphate (rxn33960; gapfilling)
2-Dehydro-2-deoxyphosphoheptanoate => 5-Dehydroquinate (rxn33961; gapfilling)
2-Oxoglutarate + Arogenate => L-Glutamate + Prephenate (rxn33964; gapfilling)
Arogenate => H2O + CO2 + Phenylalanine (rxn33965; gapfilling)
NADP + Arogenate => NADPH + CO2 + H+ + L-Tyrosine (rxn33966; gapfilling)
NADPH + 2-Oxoglutarate + H+ + Glutamine <=> NADP + 2 L-Glutamate (rxn33967; gapfilling)
2 L-Glutamate + 2 Oxidizedferredoxin <=> 2-Oxoglutarate + 2 H+ + Glutamine + 2 Reducedferredoxin (rxn33968; gapfilling)
Formate + Dihydroneopterin phosphate => H2O + GTP (rxn33969; gapfilling)
2 H2O + Dihydroneopterin phosphate => Phosphate + PPi + 7,8-Duhydro-D-neopterin (rxn33970; gapfilling)
7,8-Duhydro-D-neopterin => 6-hydroxymethyl dihydropterin + Glycerose (rxn33971; gapfilling)
AMP + Dihydropterin-CH2OH-Pyrophosphate => ATP + 6-hydroxymethyl dihydropterin (rxn33972; gapfilling)
Chorismate + Glutamine <=> L-Glutamate + ADC (rxn33973; gapfilling)
ABEE + Dihydropterin-CH2OH-Pyrophosphate => PPi + Dihydropteroate (rxn33974; gapfilling)
ATP + Glycerose => ADP + H+ + Glyceraldehyde3-phosphate (rxn33975; gapfilling)
5-Methyltetrahydrofolate + Homocysteine <=> L-Methionine + Tetrahydrofolate (rxn33979; gapfilling)
H2S + O-Acetyl-L-homoserine <=> Acetate + Homocysteine (rxn33980; gapfilling)
H2O + Cystathionine => NH3 + Pyruvate + Homocysteine (rxn33983; gapfilling)
H+ + meso-2,6-Diaminopimelate => CO2 + Lysine (rxn33985; gapfilling)
ATP + NADPH + Acetyl-CoA + 2 L-Glutamate => NADP + ADP + Phosphate + CoA + 2-Oxoglutarate + N-Acetylornithine (rxn33986; gapfilling)
H2O + 2 ATP + H2CO3 + Glutamine + Ornithine => 2 ADP + 2 Phosphate + L-Glutamate + 3 H+ + Citrulline (rxn33987; gapfilling)
PPi + AMP + Arginosuccinate => ATP + Citrulline + Aspartate (rxn33988; gapfilling)
Arginosuccinate => Fumarate + Amino acid(Arg-) (rxn33989; gapfilling)
H2O + ATP + NADPH + Acetyl-CoA + 2 L-Glutamate => NADP + ADP + Phosphate + CoA + 2-Oxoglutarate + Acetate + Ornithine (rxn33990; gapfilling)
PRPP + Chorismate + Glutamine => PPi + Pyruvate + L-Glutamate + H+ + N-5-phosphoribosyl-anthranilate (rxn33991; gapfilling)
-(o-carboxyphenylamino)-1'-deoxyribulose-5'-phosphate => N-5-phosphoribosyl-anthranilate (rxn33992; gapfilling)
-(o-carboxyphenylamino)-1'-deoxyribulose-5'-phosphate => H2O + CO2 + Indoleglycerol phosphate (rxn33993; gapfilling)
PPi + Phophoribosyl ATP => ATP + PRPP (rxn33996; gapfilling)
H2O + Phophoribosyl ATP => PPi + Phosphoribosyl-AMP (rxn33997; gapfilling)
Glutamine + phosphoribulosylformimino-AICAR-phosphate => H2O + L-Glutamate + imidazole acetol-phosphate + AICAR (rxn33998; gapfilling)
2-Oxoglutarate + Histidonol Phosphate => L-Glutamate + imidazole acetol-phosphate (rxn33999; gapfilling)
H2O + Histidonol Phosphate => Phosphate + L-Histidinol (rxn34000; gapfilling)
H2O + 2 NAD + L-Histidinol <=> 2 NADH + 6 H+ + Histidine (rxn34001; gapfilling)
2 ATP + L-Glutamate + Glycine + Cysteine => 2 ADP + 2 Phosphate + GSH + 2 H+ (rxn34002; gapfilling)
2 ATP + Sulfate => ADP + PPi + 3-phosphoadenylylsulfate (rxn34004; gapfilling)
AMP + Sulfite + Oxidized glutathione => 2 GSH + 3-phosphoadenylylsulfate (rxn34005; gapfilling)
0.5 O2 + Sulfite => Sulfate + H+ (rxn34006; gapfilling)
H2S + 3 Oxidizedferredoxin => Sulfite + 3 Reducedferredoxin (rxn34007; gapfilling)
3 NADP + H2S => 3 NADPH + 3 H+ + Sulfite (rxn34008; gapfilling)
Nitrite + 3 Reducedferredoxin => H2O + NH3 + 3 Oxidizedferredoxin + Mitochindrial Hydroxide (rxn34010; gapfilling)
8 ATP + 8 NADPH + 8 L-Glutamate + 8 H+ => 8 NADP + 8 PPi + 8 AMP + 8 L-Glutamate1-semialdehyde (rxn34011; gapfilling)
3.5 O2 + 2 H+ + Hydroxymethylbilane <=> 6 H2O + 6 CO2 + Protoporphyrin (rxn34012; gapfilling)
H2O + ATP + Protoporphyrin + Mg <=> ADP + Phosphate + 2 H+ + Mg-protoporphyrin IX (rxn34013; gapfilling)
PPi + 4-(Cytidine 5-diphosphate)-2-C-methyl-D-Erythritol => CTP + 2-C-Metnyl-D-erythritol-4-phosphate (rxn34018; gapfilling)
ADP + 2-Phospho-4-(Cytidine-5-diphosphate)-2-C-methyl-D-erythritol => ATP + 4-(Cytidine 5-diphosphate)-2-C-methyl-D-Erythritol (rxn34019; gapfilling)
2-Phospho-4-(Cytidine-5-diphosphate)-2-C-methyl-D-erythritol => CMP + 2-C-methyl-D-erythritol2-4-cyclodiphosphate (rxn34020; gapfilling)
2 H+ + 2-C-methyl-D-erythritol2-4-cyclodiphosphate + ProThio => H2O + 1-Hydroxy-2-methyl-2-butenyl 4-diphosphate + ProDS (rxn34021; gapfilling)
2 Isopentenyldiphosphate => PPi + Geranyldiphosphate (rxn34022; gapfilling)
PPi + trans trans farnesyl dipho => Isopentenyldiphosphate + Geranyldiphosphate (rxn34023; gapfilling)
Isopentenyldiphosphate + trans trans farnesyl dipho => PPi + Geranylgeranyl diphosphate (rxn34024; gapfilling)
2 H2O + 2 ATP + CO2 + Glutamine => 2 ADP + Phosphate + L-Glutamate + 3 H+ + Carbamoylphosphate (rxn34026; gapfilling)
Carbamoylphosphate + Aspartate <=> Phosphate + H+ + N-Carbamoyl-L-aspartate (rxn34027; gapfilling)
0.5 O2 + H+ + N-Carbamoyl-L-aspartate => 2 H2O + Orotate (rxn34028; gapfilling)
CO2 + PPi + Uracil Monophosphate => PRPP + Orotate (rxn34029; gapfilling)
ADP + Uracil Diphosphate => ATP + Uracil Monophosphate (rxn34030; gapfilling)
ADP + Uracil Triphosphate => ATP + Uracil Diphosphate (rxn34032; gapfilling)
ATP + NH3 + Uracil Triphosphate => ADP + Phosphate + CTP (rxn34035; gapfilling)
H2O + Deoxy-CDP + ThioS => CDP + ReThio (rxn34037; gapfilling)
ATP + Deoxy-CDP => ADP + dCTP (rxn34038; gapfilling)
PPi + Deoxy-UMP => H2O + dUTP (rxn34041; gapfilling)
5-10-Methylenetetrahydrofolate + Deoxy-UMP => Dihydrofolate + Deoxy-TMP (rxn34042; gapfilling)
ATP + Deoxy-TMP => ADP + dTDP (rxn34043; gapfilling)
ADP + Deoxy-TTP => ATP + dTDP (rxn34044; gapfilling)
Uracil Diphosphate + ReThio => H2O + Deoxy-UDP + ThioS (rxn34047; gapfilling)
ATP + Deoxy-UDP => ADP + dUTP (rxn34048; gapfilling)
H2O + PRPP + Glutamine => PPi + L-Glutamate + 5-Phosphoribosylamine (rxn34051; gapfilling)
ADP + Phosphate + 5-Phospho-D-Ribosyl-Glycinemide => ATP + Glycine + 5-Phosphoribosylamine (rxn34052; gapfilling)
H2O + 5-Methyltetrahydrofolate => 4 H+ + 10-Formyltetrahydrofolate (rxn34053; gapfilling)
10-Formyltetrahydrofolate + 5-Phospho-D-Ribosyl-Glycinemide => Tetrahydrofolate + N-Formyl-GAR (rxn34054; gapfilling)
H2O + ATP + Glutamine + N-Formyl-GAR => ADP + Phosphate + L-Glutamate + H+ + 5'-Phosphoribosylformylglycinamidine (rxn34055; gapfilling)
ATP + 5'-Phosphoribosyl-4-carboxy-5-aminoimidazole + Aspartate => ADP + Phosphate + 2 H+ + SAICAR (rxn34058; gapfilling)
GTP + IMP + Aspartate => Phosphate + GDP + 2 H+ + Adenylosuccinate (rxn34059; gapfilling)
ATP + Deoxy-ADP => ADP + dATP (rxn34062; gapfilling)
PPi + AMP + GMP => H2O + ATP + Glutamine + XMP (rxn34064; gapfilling)
ATP + Deoxy-GDP => ADP + dGTP (rxn34066; gapfilling)
Ethanol + PQQ (Pyrroloquinoline-quinone) oxidized form <=> 2 H+ + Acetaldehyde + PQQ (pyrroloquinoline-quinone) reduced form (rxn34195; gapfilling)
L-Glutamate_biomass => L-Glutamate (rxn34274; gapfilling)
L-Alanine_biomass => L-Alanine (rxn34275; gapfilling)
L-Aspartate_biomass => L-Aspartate (rxn34276; gapfilling)
L-Serine_biomass => L-Serine (rxn34278; gapfilling)
L-Threonine_biomass => L-Threonine (rxn34279; gapfilling)
L-Methionine_biomass => L-Methionine (rxn34280; gapfilling)
L-Cysteine_biomass => L-Cysteine (rxn34281; gapfilling)
L-Leucine_biomass => L-Leucine (rxn34283; gapfilling)
L-Isoleucine_biomass => L-Isoleucine (rxn34284; gapfilling)
L-Glutamine_biomass => L-Glutamine (rxn34285; gapfilling)
L-Arginine_biomass => L-Arginine (rxn34286; gapfilling)
L-Proline_biomass => L-Proline (rxn34287; gapfilling)
L-Lysine_biomass => L-Lysine (rxn34288; gapfilling)
L-Histidine_biomass => L-Histidine (rxn34289; gapfilling)
L-Phenylalanine_biomass => L-Phenylalanine (rxn34290; gapfilling)
L-Tyrosine_biomass => L-Tyrosine (rxn34291; gapfilling)
L-Tryptophan_biomass => L-Tryptophan (rxn34292; gapfilling)
L-Asparagine_biomass => L-Asparagine (rxn34293; gapfilling)
D-Glucose <=> alpha-D-Glucose (rxn34297; gapfilling)
NADH + O2 + Fatty acid <=> NAD + omega-Hydroxy fatty acid (rxn34301; gapfilling)
NADPH + O2 + Fatty acid <=> NADP + omega-Hydroxy fatty acid (rxn34302; gapfilling)
H2O + Starch <=> Maltose (rxn34305; gapfilling)
Selenocysteine + AH2 <=> L-Alanine + Selenide + A (rxn34306; gapfilling)
H2O + 3-Chloroallyl aldehyde => 2 H+ + trans-3-Chloroacrylic acid (rxn34309; gapfilling)
H2O + G00143 => Acetate + G00144 (rxn34310; gapfilling)
CoA + G00145 => Palmitoyl-CoA + G00144 (rxn34311; gapfilling)
UDP + G00162 => UDP-N-acetylglucosamine + G00157 (rxn34313; gapfilling)
UDP + G00164 => UDP-N-acetylglucosamine + G00163 (rxn34314; gapfilling)
H2O + G00171 => D-Glucose + G00010 (rxn34315; gapfilling)
H2O + G00010 => D-Glucose + G00011 (rxn34316; gapfilling)
GDP + G10526 => GDP-mannose + G00005 (rxn34317; gapfilling)
GDP + G00005 => GDP-mannose + G00004 (rxn34318; gapfilling)
H2O + G06780 => Sulfate + G13033 (rxn34320; gapfilling)
1,2-Diacyl-sn-glycerol + G13044 => Phosphatidylethanolamine + G00149 (rxn34322; gapfilling)
H2O + protein-linked asparagine residue (N-glycosylation site) => L-Asparagine (rxn34342; gapfilling)
H2O + D-Glucosamine phosphate <=> NH3 + beta-D-Fructose 6-phosphate (rxn34560; gapfilling)
H2O + UDP-L-arabinose => UDP + H+ + L-Arabinose (rxn34563; gapfilling)
H2O + O2 + 1,3-Propanediamine => NH3 + H2O2 + 3-Aminopropanal (rxn34579; gapfilling)
H2O + 2 H+ + 3-Ureidopropanoate => CO2 + NH3 + beta-Alanine (rxn34582; gapfilling)
NADPH + 2 O2 + 2 H+ + 4-methylzymosterol => 2 H2O + NADP + Formate + Zymosterol (rxn34585; gapfilling)
NADPH + O2 + H+ + 4-methylzymosterol => 2 H2O + NADP + 3-Keto-4-methylzymosterol (rxn34586; gapfilling)
FAD + 5alpha-Cholesta-7,24-dien-3beta-ol <=> FADH2 + 7-Dehydrodesmosterol (rxn34597; gapfilling)
FADH2 + 7-Dehydrodesmosterol <=> FAD + Desmosterol (rxn34599; gapfilling)
S-Adenosyl-L-methionine + beta-Tocopherol => S-Adenosyl-homocysteine + H+ + Vitamin E (rxn34613; gapfilling)
Vitamin D3 => Provitamin D3 + photon (281 to 306 nm, UVB) (rxn34616; gapfilling)
NADPH + H+ + 3-Oxostearoyl-CoA <=> NADP + (S)-3-Hydroxyoctadecanoyl-CoA (rxn34618; gapfilling)
CoA + H+ + octadecenoate (18:1(9Z)) => H2O + Oleoyl-CoA (rxn34620; gapfilling)
H2O + linoleic coenzyme A => CoA + H+ + linoleic acid (all cis C18:2) n-6 (rxn34621; gapfilling)
H2O + alpha-Linolenoyl-CoA => CoA + H+ + alpha-Linolenic acid, C18:3, n-3 (rxn34623; gapfilling)
NADH + O2 + H+ + linoleic coenzyme A => 2 H2O + NAD + gamma-Linolenoyl-CoA (rxn34624; gapfilling)
O2 + beta-Carotene + Reducedferredoxin => H2O + Echinenone + Oxidizedferredoxin (rxn34637; gapfilling)
NADPH + O2 + H+ + Lutein => H2O + NADP + Loroxanthin (rxn34647; gapfilling)
FADH2 + Electron transfer flavoprotein oxidized <=> FAD + 3 H+ + Electron transfer flavoprotein reduced (rxn34657; gapfilling)
2 H+ + Ubiquinone-8 + Electron transfer flavoprotein reduced <=> Ubiquinol-8 + Electron transfer flavoprotein oxidized (rxn34658; gapfilling)
H2O + O2 + Didemethylcitalopram => NH3 + H2O2 + Citalopram aldehyde (rxn34679; gapfilling)
O2 + Demethylcitalopram => Formate + H+ + Didemethylcitalopram (rxn34680; gapfilling)
NADPH + Oxidized flavoprotein (cytochrome P-450) => NADP + H+ + Reduced flavoprotein (cytochrome P-450) (rxn34693; gapfilling)
O2 + 2 H+ + Tegafur + Reduced flavoprotein (cytochrome P-450) => H2O + 5-FU + Succindialdehyde + Oxidized flavoprotein (cytochrome P-450) (rxn34694; gapfilling)
NADPH + 3-Oxostearoyl-[acp] <=> NADP + R-3-Hydroxyoctadecanoyl-acyl-carrierprotein- (rxn34699; gapfilling)
4 NADPH + O2 + Oxidizedferredoxin + Palmitoyl-ACP => 2 H2O + 4 NADP + 2 H+ + Reducedferredoxin + Hexadecenoyl-ACP (rxn34706; gapfilling)
4 NADPH + O2 + Oxidizedferredoxin + Stearoyl-[acyl-carrier protein] <=> 2 H2O + 4 NADP + Reducedferredoxin + cis-octadec-9-enoyl-[acyl-carrier protein] ((9Z)-n-C18:1) (rxn34707; gapfilling)
NADH + H+ + trans-octadec-2-enoyl-[acyl-carrier protein] <=> NAD + Stearoyl-[acyl-carrier protein] (rxn34713; gapfilling)
NADH + H+ + trans-3-cis-11-vacceoyl-[acyl-carrier protein] <=> NAD + cis-octadec-11-enoyl-[acyl-carrier protein] (rxn34714; gapfilling)
NADPH + H+ + trans-3-cis-11-vacceoyl-[acyl-carrier protein] <=> NADP + cis-octadec-11-enoyl-[acyl-carrier protein] (rxn34715; gapfilling)
H2O + cis-octadec-9-enoyl-[acyl-carrier protein] ((9Z)-n-C18:1) <=> H+ + ACP + octadecenoate (18:1(9Z)) (rxn34725; gapfilling)
H2O + cis-octadec-11-enoyl-[acyl-carrier protein] <=> ACP + octadecenoate (rxn34726; gapfilling)
ATP + ACP + octadecenoate (18:1(9Z)) <=> PPi + AMP + H+ + cis-octadec-9-enoyl-[acyl-carrier protein] ((9Z)-n-C18:1) (rxn34740; gapfilling)
ATP + Myristic acid + ACP <=> PPi + AMP + Myristoyl-ACPs (rxn34741; gapfilling)
ATP + ACP + octadecenoate <=> PPi + AMP + H+ + cis-octadec-11-enoyl-[acyl-carrier protein] (rxn34744; gapfilling)
ATP + ocdca + ACP => PPi + AMP + H+ + Stearoyl-[acyl-carrier protein] (rxn34745; gapfilling)
H2O + Oxidized flavoprotein (cytochrome P-450) + omega hydroxy dodecanoate (n-C12:0) => O2 + ddca + Reduced flavoprotein (cytochrome P-450) (rxn34748; gapfilling)
O2 + Myristic acid + Reduced flavoprotein (cytochrome P-450) <=> H2O + Oxidized flavoprotein (cytochrome P-450) + omega hydroxy tetradecanoate (n-C14:0) (rxn34749; gapfilling)
O2 + Palmitate + Reduced flavoprotein (cytochrome P-450) <=> H2O + Oxidized flavoprotein (cytochrome P-450) + omega hydroxy hexadecanoate (n-C16:0) (rxn34750; gapfilling)
O2 + Reduced flavoprotein (cytochrome P-450) + octadecenoate (18:1(9Z)) => H2O + Oxidized flavoprotein (cytochrome P-450) + omega hydroxy octadecenoate (18:1(9Z)) (rxn34751; gapfilling)
O2 + Reduced flavoprotein (cytochrome P-450) + linoleic acid (all cis C18:2) n-6 => H2O + Oxidized flavoprotein (cytochrome P-450) + omega hydroxy linoleate (18:2(9Z,12Z)) (rxn34752; gapfilling)
PPi + AMP + linoleic coenzyme A => ATP + CoA + linoleic acid (all cis C18:2) n-6 (rxn34753; gapfilling)
ATP + CoA + alpha-Linolenic acid, C18:3, n-3 => PPi + AMP + alpha-Linolenoyl-CoA (rxn34754; gapfilling)
alpha-D-Glucose <=> beta-D-Fructose (rxn34760; gapfilling)
D-Mannose <=> beta-D-Fructose (rxn34765; gapfilling)
H2O + Melibiose => Galactose + beta-D-Glucose (rxn34776; gapfilling)
H2O + Sucrose => beta-D-Glucose + beta-D-Fructose (rxn34784; gapfilling)
CoA + Triacylglycerol (16:0/18:1(11Z)/16:0) => Palmitoyl-CoA + 1,2-Diacyl-sn-glycerol (1-hexadecanoyl,2-(11Z)-octadecenoyl, 16:0/18:1(11Z)) (rxn34799; gapfilling)
octadecanoyl-CoA + 1,2-Diacyl-sn-glycerol (1-hexadecanoyl,2-(11Z)-octadecenoyl, 16:0/18:1(11Z)) => CoA + Triacylglycerol (16:0/18:1(11Z)/18:0) (rxn34800; gapfilling)
1,2-Diacyl-sn-glycerol (1-hexadecanoyl,2-(11Z)-octadecenoyl, 16:0/18:1(11Z)) + (11Z)-octadecenoyl-coa => CoA + Triacylglycerol (16:0/18:1(11Z)/18:1(11Z)) (rxn34801; gapfilling)
Oleoyl-CoA + 1,2-Diacyl-sn-glycerol (1-hexadecanoyl,2-(11Z)-octadecenoyl, 16:0/18:1(11Z)) => CoA + Triacylglycerol (16:0/18:1(11Z)/18:1(9Z)) (rxn34802; gapfilling)
1,2-Diacyl-sn-glycerol (1-hexadecanoyl,2-(11Z)-octadecenoyl, 16:0/18:1(11Z)) + pinolenyl-coa => CoA + Triacylglycerol (16:0/18:1(11Z)/18:3(5Z,9Z,12Z)) (rxn34803; gapfilling)